RHEA:24540: soluble quinoprotein glucose dehydrogenase

Enzyme classification: EC 1.1.99.35, soluble quinoprotein glucose dehydrogenase
Equation: D-glucose + A = D-glucono-1,5-lactone + AH2
Left side:
- D-glucose [D-glucopyranose]: CHEBI:4167; formula C6H12O6, charge 0; SMILES OC[C@H]1OC(O)[C@H](O)[C@@H](O)[C@@H]1O
- A [hydrogen acceptor]: CHEBI:13193; formula R, charge 0; SMILES *
Right side:
- D-glucono-1,5-lactone: CHEBI:16217; formula C6H10O6, charge 0; SMILES O=C1O[C@H](CO)[C@@H](O)[C@H](O)[C@H]1O
- AH2 [hydrogen donor]: CHEBI:17499; formula H2R, charge 0; SMILES [H]*[H]
Reaction SMILES (left to right): OC[C@H]1OC(O)[C@H](O)[C@@H](O)[C@@H]1O.*>>O=C1O[C@H](CO)[C@@H](O)[C@H](O)[C@H]1O.[H]*[H]
Status: approved, chemically balanced.
Gene Ontology function: GO:0004344 glucose dehydrogenase activity
Cross-references: KEGG R00305; MetaCyc RXN-11334
General form of 3 reaction(s):
- D-glucose + NAD(+) = D-glucono-1,5-lactone + NADH + H(+) (RHEA:14293)
- D-glucose + NADP(+) = D-glucono-1,5-lactone + NADPH + H(+) (RHEA:14405)
- a quinone + D-glucose = D-glucono-1,5-lactone + a quinol (RHEA:47372)

Enzymes curated in Swiss-Prot (1 proteins, 1 organisms):
- Acinetobacter calcoaceticus: gdhA, Quinoprotein glucose dehydrogenase A (P05465)

Literature: PMID:2834325, PMID:3800975, PMID:2551369
